Relations of Homo sapiens 5-phospho-beta-D-ribosylaminium(1-) in Recon X, through Pathway Commons
The pairs below are inferred automatically from reactions and complexes. Any citations are for those, not for the pair itself.

5-phospho-beta-D-ribosylaminium(1-) is produced from 5-O-phosphonato-alpha-D-ribofuranosyl diphosphate(5-) [PMID 762062, 4348202, 4726295, 8106516, 8380692, 9108165 and 1 more]; L-glutamine [PMID 8106516, 8380692, 9108165]; N(1)-(5-phospho-D-ribosyl)glycinamide(1-).
5-phospho-beta-D-ribosylaminium(1-) is used to produce N(1)-(5-phospho-D-ribosyl)glycinamide(1-).
5-phospho-beta-D-ribosylaminium(1-) reacts with glycine.